# methyltransferase
KEGG ortholog K16168
Symbol: bpsB, srsB

[Functional classification]
  KEGG Orthology (KO) > Brite Hierarchies > Protein families: metabolism > Polyketide biosynthesis proteins
  Polyketide biosynthesis proteins > Polyketide tailoring proteins > Methylase

[Genes in model organisms]
  Bacillus subtilis subsp. subtilis 168: ypbQ
  Mycobacterium tuberculosis H37Rv: Rv1139c

[Cross-references]
  COG: COG1755

[References]
  Nakano C et al. Biosynthesis of aliphatic polyketides by type III polyketide synthase and methyltransferase in Bacillus subtilis. J Bacteriol 191:4916-23 (2009) doi:10.1128/JB.00407-09
  Funabashi M et al. Phenolic lipids synthesized by type III polyketide synthase confer penicillin resistance on Streptomyces griseus. J Biol Chem 283:13983-91 (2008) doi:10.1074/jbc.M710461200
